Organism: Homo sapiens
Source: CollecTRI2
Regulator class: candidate transcription cofactor
Content: signed links from curated resources and from text mining of abstracts (ExTRI2); counts in brackets are statements of an increase or a decrease

Repressed targets (2):
- PLXNA2 (plexin A2): ExTRI2; PMID 31442450
- IRF3 (interferon regulatory factor 3): ExTRI2; PMID 37215148

Targets with no sign in the literature, given a negative sign by the database's default rules (1):
- POU2F2 (POU class 2 homeobox 2): ExTRI2; PMID 31442450

Regulator: ZNF593 (zinc finger protein 593)
